SLC17A8+GLS
Organism: Homo sapiens

Receptors in cell-cell communication lists:
1. GRIA1 (Glutamate receptor 1): listed by CellChatDB v2; Glutamate signalling; non-protein signaling; PMID 24155668, 14612154
2. GRIA2 (Glutamate receptor 2): listed by CellChatDB v2; Glutamate signalling; non-protein signaling; PMID 24155668, 14612154
3. GRIA3 (Glutamate receptor 3): listed by CellChatDB v2; Glutamate signalling; non-protein signaling; PMID 24155668, 14612154
4. GRIA4 (Glutamate receptor 4): listed by CellChatDB v2; Glutamate signalling; non-protein signaling; PMID 24155668, 14612154
5. GRIK1 (Glutamate receptor ionotropic, kainate 1): listed by CellChatDB v2; Glutamate signalling; non-protein signaling; PMID 24155668, 14612154
6. GRIK1+GRIK4: listed by CellChatDB v2; Glutamate signalling; non-protein signaling; PMID 24155668, 31776169, 32594024
7. GRIK1+GRIK5: listed by CellChatDB v2; Glutamate signalling; non-protein signaling; PMID 24155668, 31776169, 32594024
8. GRIK2 (Glutamate receptor ionotropic, kainate 2): listed by CellChatDB v2; Glutamate signalling; non-protein signaling; PMID 24155668, 14612154
9. GRIK2+GRIK4: listed by CellChatDB v2; Glutamate signalling; non-protein signaling; PMID 24155668, 31776169, 32594024
10. GRIK2+GRIK5: listed by CellChatDB v2; Glutamate signalling; non-protein signaling; PMID 24155668, 31776169, 32594024
11. GRIK3 (Glutamate receptor ionotropic, kainate 3): listed by CellChatDB v2; Glutamate signalling; non-protein signaling; PMID 24155668, 14612154
12. GRIK3+GRIK4: listed by CellChatDB v2; Glutamate signalling; non-protein signaling; PMID 24155668, 31776169, 32594024
13. GRIK3+GRIK5: listed by CellChatDB v2; Glutamate signalling; non-protein signaling; PMID 24155668, 31776169, 32594024
14. GRIN1+GRIN2A: listed by CellChatDB v2; Glutamate signalling; non-protein signaling; PMID 24155668, 31776169, 32594024
15. GRIN1+GRIN2B: listed by CellChatDB v2; Glutamate signalling; non-protein signaling; PMID 24155668, 31776169, 32594024
16. GRIN1+GRIN2C: listed by CellChatDB v2; Glutamate signalling; non-protein signaling; PMID 24155668, 31776169, 32594024
17. GRIN1+GRIN2D: listed by CellChatDB v2; Glutamate signalling; non-protein signaling; PMID 24155668, 31776169, 32594024
18. GRM1 (Metabotropic glutamate receptor 1): listed by CellChatDB v2; Glutamate signalling; non-protein signaling; PMID 24155668, 14612154
19. GRM2 (Metabotropic glutamate receptor 2): listed by CellChatDB v2; Glutamate signalling; non-protein signaling; PMID 24155668, 14612154
20. GRM3 (Metabotropic glutamate receptor 3): listed by CellChatDB v2; Glutamate signalling; non-protein signaling; PMID 24155668, 14612154
21. GRM4 (Metabotropic glutamate receptor 4): listed by CellChatDB v2; Glutamate signalling; non-protein signaling; PMID 24155668, 14612154
22. GRM5 (Metabotropic glutamate receptor 5): listed by CellChatDB v2; Glutamate signalling; non-protein signaling; PMID 24155668, 14612154
23. GRM6 (Metabotropic glutamate receptor 6): listed by CellChatDB v2; Glutamate signalling; non-protein signaling; PMID 24155668, 14612154
24. GRM7 (Metabotropic glutamate receptor 7): listed by CellChatDB v2; Glutamate signalling; non-protein signaling; PMID 24155668, 14612154
25. GRM8 (Metabotropic glutamate receptor 8): listed by CellChatDB v2; Glutamate signalling; non-protein signaling; PMID 24155668, 14612154